MNXR156682: Exchange of ArgAlaAla

Reaction: Arg-Ala-Ala [side 1] = Arg-Ala-Ala [side 2]
Mass and charge balanced. Transport between compartments.

The same reaction in each source database:
- BiGG EX_argalaala_e (Exchange of ArgAlaAla): Arginyl-Alanyl-Alanine [model boundary] = Arginyl-Alanyl-Alanine [extracellular]
